Causal activity model. Organism: Homo sapiens.

1. phosphatidylserine-phosphatidylinositol-4-phosphate exchange activity, enabled by intermembrane lipid transporter complex (made of OSBPL5, OSBPL8) [direct assay: PMID 26206935]
   1-phosphatidyl-1D-myo-inositol 4-phosphate(3-) (located in cytoplasmic side of plasma membrane) + 3-sn-phosphatidyl-L-serine(1-) (located in cytoplasmic side of endoplasmic reticulum membrane) => 1-phosphatidyl-1D-myo-inositol 4-phosphate(3-) (located in cytoplasmic side of endoplasmic reticulum membrane) + 3-sn-phosphatidyl-L-serine(1-) (located in cytoplasmic side of plasma membrane) [PMID 26206935]
   occurs in: endoplasmic reticulum-plasma membrane contact site [PMID 41616826]
   part of: regulation of cholesterol transport [PMID 41616826]
   small-molecule activator (+): phosphatidylinositol 4,5-bisphosphate (located in cytoplasmic side of plasma membrane)
2. cholesterol transfer activity, enabled by GRAMD1B [direct assay: PMID 41616826]
   cholesterol (located in cytoplasmic side of plasma membrane) => cholesterol (located in cytoplasmic side of endoplasmic reticulum membrane) [PMID 41616826]
   occurs in: endoplasmic reticulum-plasma membrane contact site [PMID 41616826]
   part of: intracellular cholesterol transport [PMID 41616826]
   small-molecule activator (+): 3-sn-phosphatidyl-L-serine(1-) (located in cytoplasmic side of plasma membrane)
Other statements:
- cytoplasmic side of plasma membrane

Gene products: GRAMD1B, OSBPL5, OSBPL8

Model: PS/PI4P exchange via OSBP5/8 regulates cholesterol transport via GRAMD1B (Human)